Acetyl-CoA biosynthesis in Mycobacterium bovis (strain ATCC BAA-935 / AF2122/97)

Class: Metabolic intermediate biosynthesis

Sub-pathway: acetyl-CoA from acetate
Step 1 of 2: Acetate kinase, gene ackA (BQ2027_MB0417), UniProt P63410, EC 2.7.2.1
  acetate + ATP = acetyl phosphate + ADP [RHEA:11352]
  Cofactors: Mg(2+), Mn(2+)
  Location: Cytoplasm
  Evidence for the pathway: by sequence model
